Ortholog: p-hydroxybenzoic acid efflux pump subunit AaeB
KEGG ortholog K03468
Symbol: aaeB

## Functional classification
- KEGG Orthology (KO) > Brite Hierarchies > Protein families: signaling and cellular processes > Transporters
- Transporters > Other transporters > Electrochemical potential-driven transporters

## Genes in model organisms
- Escherichia coli K-12 MG1655: aaeB

## Cross-references
- COG: COG1289
- TC: 2.A.85.1.2

## References
- Van Dyk TK et al. Characterization of the Escherichia coli AaeAB efflux pump: a metabolic relief valve? J Bacteriol 186:7196-204 (2004) doi:10.1128/JB.186.21.7196-7204.2004
